SEC62 (SEC62 homolog (S. cerevisiae))
Signalling relations curated in SPIKE. Organism: Homo sapiens.

- Interacts with: GTF2B (IP) [PMID 16713569]; PWP2 (IP) [PMID 16713569]; CIC (IP) [PMID 16713569]; SEC63 (IP) [PMID 16713569]; CCNB1 (IP) [PMID 16713569]